E3 ubiquitin-protein ligase HERC3
KEGG ortholog K10614
Symbol: HERC3
EC: 2.3.2.26

Pathways:
* Ubiquitin mediated proteolysis (map04120)

Functional classification:
* KEGG Orthology (KO) > Brite Hierarchies > Protein families: genetic information processing > Ubiquitin system
* Enzymes > 2. Transferases > 2.3  Acyltransferases > 2.3.2  Aminoacyltransferases > 2.3.2.26  HECT-type E3 ubiquitin transferase
* Ubiquitin system > Ubiquitin ligases (E3) > HECT type E3

Genes in model organisms:
* Homo sapiens (human): HERC3
* Mus musculus (house mouse): Herc3
* Rattus norvegicus (rat): Herc3
* Danio rerio (zebrafish): herc3

References:
* Cruz C et al. HERC3 binding to and regulation by ubiquitin. FEBS Lett 488:74-80 (2001) doi:10.1016/S0014-5793(00)02371-1
